L-methionine biosynthesis via de novo pathway in Syntrophotalea carbinolica (strain DSM 2380 / NBRC 103641 / GraBd1) (Pelobacter carbinolicus)

Class: Amino-acid biosynthesis

Sub-pathway: L-methionine from L-homocysteine (MetE route)
Step 1 of 1: 5-methyltetrahydropteroyltriglutamate--homocysteine methyltransferase, gene metE (Pcar_0442), UniProt Q3A7E2, EC 2.1.1.14
  5-methyltetrahydropteroyltri-L-glutamate + L-homocysteine = tetrahydropteroyltri-L-glutamate + L-methionine [RHEA:21196]
  Cofactors: Zn(2+)
  Evidence for the pathway: by sequence model

Sub-pathway: O-acetyl-L-homoserine from L-homoserine
Step 1 of 1: Homoserine O-acetyltransferase, gene metXA (Pcar_0422), UniProt Q3A7G2, EC 2.3.1.31
  L-homoserine + acetyl-CoA = O-acetyl-L-homoserine + CoA [RHEA:13701]
  Location: Cytoplasm
  Function: Transfers an acetyl group from acetyl-CoA to L-homoserine, forming acetyl-L-homoserine.
  Evidence for the pathway: by sequence model
